Type: synthetic organic

Targets:
- protein phosphatase methylesterase 1 [PPME1] (inhibitor, inhibition; pIC50 8.0; human; PMID 21639134)
- protein phosphatase methylesterase 1 [PPME1] (inhibitor, inhibition; pIC50 7.9; human; PMID 24997602)

Ligand: ABL127